Drug: Atizoram (USAN/INN)
KEGG drug D08863

Properties
  Formula: C18H24N2O3
  Exact mass: 316.1787
  Mol weight: 316.39

Efficacy
  Antiasthmatic, Phosphodiesterase IV inhibitor

Cross-references
  CAS: 135637-46-6
  PubChem: 96025546
  LigandBox: D08863
